Reaction: UDPglucuronate + Moxifloxacin <-> UDP + Moxifloxacin beta-D-glucuronide (SABIO-RK)

Homo sapiens: glucuronosyltransferase (EC 2.4.1.17).
  - Moxifloxacin + UDPglucuronate => Moxifloxacin beta-D-glucuronide + UDP; rate law Michaelis-Menten; pH 7.4, 37 °C; Vmax/Km(Moxifloxacin) 2e-06 l g^-1 s^-1, Km(Moxifloxacin) 0.0019 ± 0.00011 M, concentration(unknown compound) 0.5 mg/ml, concentration(UDPglucuronate) 0.003 M, concentration(Moxifloxacin) 1e-05 to 0.002 M, Vmax 3.75e-09 ± 1.327e-10 mol s^-1 g^-1
  - UDPglucuronate + Moxifloxacin => UDP + Moxifloxacin beta-D-glucuronide; rate law Michaelis-Menten; recombinant; pH 7.4, 37 °C; concentration(Moxifloxacin) 1e-05 to 0.002 M, Vmax 5.2e-09 ± 3e-10 mol s^-1 g^-1, Vmax/Km(Moxifloxacin) 1.533e-06 l g^-1 s^-1, concentration(unknown compound) 0.5 mg/ml, concentration(UDPglucuronate) 0.003 M, Km(Moxifloxacin) 0.0034 ± 0.00021 M
  - UDPglucuronate + Moxifloxacin => Moxifloxacin beta-D-glucuronide + UDP; rate law Michaelis-Menten; recombinant; pH 7.4, 37 °C; concentration(unknown compound) 0.5 mg/ml, Km(Moxifloxacin) 0.0021 ± 0.00013 M, Vmax/Km(Moxifloxacin) 9e-08 l g^-1 s^-1, concentration(Moxifloxacin) 1e-05 to 0.002 M, concentration(UDPglucuronate) 0.003 M, Vmax 1.9e-10 ± 9.833e-12 mol s^-1 g^-1